Pathway figure: Regulatory of miRNAs in tri-lineage differentiation of C3H10T1/2
Paper: Regulatory of miRNAs in tri-lineage differentiation of C3H10T1/2. Wei Huang, et al. Stem Cell Res Ther. 2022;13:521. PMC9682817, F3
Candidate Homo sapiens genes, from OCR of the figure and alias matching: LRP5, LRP6, APC, RAC1
Candidate Mus musculus genes, from OCR of the figure and alias matching: fc, Lrp5, Lrp6, Apc, Rac1

Caption: The biogenesis and function of Wnt signaling pathway. a Canonical Wnt signaling pathway. In the absence of Wnt signaling, β-catenin cannot accumulate in the cytoplasm as it is degraded by a multimeric protein complex consisting of APC, Axia, CK1 and GSK3). Receptor occupancy inhibits the kinase activity of the “destruction complex”, involving the actions of the Axia-binding molecule Dvl. Consequently, due to stabilization of β-catenin by disrupted Axia-mediated phosphorylation, β-catenin accumulates and travels to the nucleus where it engages the ICF/LE complex to mediate transactivation of target genes. b The non-canonical Wnt signaling pathway is initiated by Wnt binding to Fzd, then Dvl is recruited, followed by Rac1, JNK and NFAT activation and cytoskeletal rearrangement, and then NFAT is translocated to the nucleus to activate the expression of Wnt target genes
